Curated chemical-gene interactions, Comparative Toxicogenomics Database
Organism: Mus musculus

Effects on cell and tissue processes:
- the compound affects regulation of transmission of nerve impulse, in Brain (PMID 34999156)

Compound: voacangine (MeSH C012098)
